MNXR189447: squalene,NADPH:oxygen oxidoreductase (2,3-epoxidizing)

Reaction: AH2 (MNXM1102421) + squalene (MNXM1363956) + O2 (MNXM735438) = A (MNXM35) + (S)-2,3-epoxysqualene (MNXM727928) + H2O (WATER)
Not balanced or not checked.
Compounds:
- AH2 (MNXM1102421; seedM:cpd11610)
- squalene (MNXM1363956; chebi:15440), C30H50, charge 0, SMILES CC(C)=CCC/C(C)=C/CC/C(C)=C/CC/C=C(\C)CC/C=C(\C)CCC=C(C)C
- O2 (MNXM735438; chebi:15379), O2, charge 0, SMILES O=O
- A (MNXM35; chebi:13193), H4*, charge 0, SMILES [H][*]([H])([H])[H]
- (S)-2,3-epoxysqualene (MNXM727928; chebi:15441), C30H50O, charge 0, SMILES CC(C)=CCC/C(C)=C/CC/C(C)=C/CC/C=C(\C)CC/C=C(\C)CC[C@@H]1OC1(C)C
- H2O (WATER; mnx:WATER), H2O, charge 0, SMILES [H]O[H]
EC numbers: 1.14.13.132 (Transferred entry: 1.14.14.17)

The same reaction in each source database:
- ModelSEED rxn06266 (squalene,NADPH:oxygen oxidoreductase (2,3-epoxidizing); R02873; Squalene,hydrogen-donor:oxygen oxidoreductase (2,3-epoxidizing)): O2 + Supraene + AH2 = H2O + Squalene 2,3-oxide + A
